Operon: topAI-yjhQ
Species: Escherichia coli K-12 MG1655
Database: RegulonDB 14.5
Location: 4533239-4534053, reverse strand
Promoter sequences: the transcription start is the capital letter

Genes in order:
1. topAI (b4566): KpLE2 phage-like element; toxin of the TopAI-YjhQ toxin-antitoxin system, TopA inhibitor
2. yjhQ (b4307): KpLE2 phage-like element; putative acetyltransferase TopAI antitoxin YjhQ

Transcription units:
- topAI, yjhQ. Weak evidence.
